Pathway figure: The estradiol-synthetic pathway and nuclear receptors
Paper: Genomic and neural analysis of the estradiol-synthetic pathway in the zebra finch. Sarah E London, et al. BMC Neurosci. 2010;11:46-46. PMC2865489, Figure 1
Text mining of the figure suggests these Homo sapiens genes: TSPO, STAR, CYP11A1, AR

Caption: The estradiol-synthetic pathway and nuclear receptors. Cholesterol is the universal steroid substrate. Initiation of steroidogenesis begins with the transport of cholesterol, via the action of the 18 kDa cholesterol transport protein (TSPO) and/or the steroidogenic acute regulatory protein (StAR), to the first enzyme in the pathway, cytochrome P450 side chain cleavage (CYP11A1). From pregnenolone, four more enzymes are required to produce estradiol: 3β-hydroxsteroid dehydrogenase (HSD3B), cytochrome P450 17α-hydroxylase/17,20 lyase (CYP17), 17β-hydroxysteroid dehydrogenases (HSD17B), and cytochrome P450 aromatase (CYP19). Cholesterol transport proteins and enzymes are in bold italics. Steroids are in plain text. The four major nuclear receptors for the three classes of steroids produced along the estradiol-synthetic pathway are in italicized parentheses: progesterone receptor (PR), estrogen receptor α (ERα), estrogen receptor β (ERβ), and androgen receptor (AR).
